ATM (part 2 of 2)
Organism: Homo sapiens
Modification: phosphorylation
Protein name: Serine-protein kinase ATM

Substrates and sites (the sources may list a subunit or partner of the modifying enzyme):
1. MDM4: Ser342 [NCI-PID, REACH, SIGNOR; PMID 16163388, 16943424, 28690977]; Ser367 [NCI-PID, REACH, SIGNOR, Sparser; PMID 16163388, 16943424, 17512070, 28690977]; Ser403 [HPRD, KEA, NCI-PID, PhosphoSite, REACH, Reactome, SIGNOR, Sparser; PMID 15788536, 16163388, 16511560, 16943424, 17512070, 20651945, 20860841, 23002429, 28096294, 28690977, 29065514, 30319942, 33396576, 33924934]
2. MED1: Ser816 [PhosphoSite]; Ser872 [PhosphoSite]; Ser874 [PhosphoSite]; Ser887 [PhosphoSite]; Ser953 [HPRD, PhosphoSite, phosphoELM]; Ser1134 [HPRD, PhosphoSite, phosphoELM]; Ser1141 [PhosphoSite]; Ser1147 [PhosphoSite]
3. MEN1: Ser399 [HPRD, PhosphoSite, phosphoELM]
4. METTL3: Ser43 [PhosphoSite, SIGNOR, Sparser; PMID 32615088, 33898522]
5. MLH1: Ser406 [PhosphoSite]
6. MLLT1: Ser394 [PhosphoSite]; Ser398 [PhosphoSite]
7. MPG: Ser172 [REACH, SIGNOR, Sparser; PMID 25100205]
8. MRE11: Ser264 [HPRD, KEA, PhosphoSite, SIGNOR, phosphoELM; PMID 10608806, 17570479]; Ser676 [PhosphoSite, REACH, Sparser; PMID 26240375, 32832601]; Ser678 [PhosphoSite, REACH, Sparser; PMID 26240375, 32832601]
9. NABP2: Thr117 [PhosphoSite, REACH, SIGNOR, Sparser, dbPTM; PMID 18449195, 21051358, 25249620, 26170237, 32576812]
10. NBN: Ser278 [HPRD, KEA, PhosphoSite, REACH, RLIMS-P, SIGNOR, Sparser, dbPTM, phosphoELM; PMID 10839544, 15279770, 17570479, 12861053, 17485521, 20006736, 23906020, 26512707]; Ser343 [HPRD, KEA, PhosphoSite, REACH, RLIMS-P, SIGNOR, Sparser, dbPTM, phosphoELM; PMID 10608806, 10839544, 10839545, 11252893, 18669648, 19413330, 20068231, 15279770, 15302935, 17570479, 10802669, 11677656, 11927276, 12427531, 15279808, 16520097, 17431132, 17485521, 18215521, 18793719, 20006736, 21130714, 23097684, 23146902, 23906020, 24360018, 25119968, 26512707, 27602502, 28822740, 30237510, 32858941, 17525332]; Ser397 [HPRD, KEA, PhosphoSite, SIGNOR, phosphoELM; PMID 10839545, 11252893, 18669648, 20068231, 17570479]; Ser615 [HPRD, PhosphoSite, SIGNOR, phosphoELM; PMID 10839545]
11. NFAT5: Ser1197 [KEA, PhosphoSite, RLIMS-P, SIGNOR, phosphoELM; PMID 15173573]; Ser1215 [PhosphoSite, phosphoELM]; Ser1247 [KEA, PhosphoSite, SIGNOR, phosphoELM; PMID 15173573]; Ser1265 [PhosphoSite, phosphoELM]; Ser1367 [KEA, PhosphoSite, SIGNOR, phosphoELM; PMID 15173573]; Ser1385 [PhosphoSite, phosphoELM]
12. NHEJ1: Ser251 [PhosphoSite, REACH, SIGNOR; PMID 18644470, 18992362, 21037856]
13. NKX3-1: Thr134 [PhosphoSite, SIGNOR; PMID 23890999]; Thr166 [PhosphoSite, SIGNOR; PMID 23890999]
14. NOP53: Ser233 [PhosphoSite, SIGNOR; PMID 27829214]; Thr289 [PhosphoSite, RLIMS-P, SIGNOR; PMID 27829214]
15. NRF1: Thr259 [PhosphoSite]
16. NSD2: Ser102 [HPRD, PhosphoSite, REACH, Sparser, phosphoELM; PMID 21293379, 22160056, 22266761, 23456262, 29937925, 31217297]
17. NUSAP1: Ser124 [HPRD, PhosphoSite, REACH, Sparser, phosphoELM; PMID 21130744, 21963094]
18. PAN2: Ser1003 [PhosphoSite, SIGNOR, Sparser; PMID 33097710]
19. PBRM1: Ser948 [PhosphoSite]
20. PELP1: Ser1033 [PhosphoSite, REACH; PMID 26997260]
21. PEX5: Ser141 [PhosphoSite, REACH, RLIMS-P, SIGNOR, Sparser; PMID 26344566, 26512707, 26967755, 32917959, 33391472, 34070860, 34421351]
22. PIDD1: Thr788 [PhosphoSite, REACH, Reactome, SIGNOR, Sparser; PMID 22854598, 24309929, 25301067, 28432080, 32755587]
23. PKM: Thr328 [PhosphoSite, REACH, Sparser; PMID 30297868, 33834022]
24. PNKP: Ser114 [PhosphoSite, REACH, RLIMS-P, SIGNOR, Sparser; PMID 21824916, 23042680, 23433795, 23449221, 24000320, 29807321, 32970693, 33425926]; Ser126 [PhosphoSite, REACH, SIGNOR, Sparser; PMID 21824916, 23433795, 23449221, 24000320, 29807321, 32970693, 33425926]
25. POLL: Thr204 [PhosphoSite, REACH, SIGNOR; PMID 28109743]
26. PPM1G: Ser183 [PhosphoSite, SIGNOR; PMID 26324325]
27. PPP1R2: Ser44 [KEA, PhosphoSite, SIGNOR, dbPTM; PMID 18250156]
28. PPP2R5C: Ser520 [PhosphoSite, SIGNOR; PMID 21460856]
29. PRKAA2: Thr172 [PhosphoSite, SIGNOR; PMID 23871434]
30. PRKDC: Thr2609 [KEA, PhosphoSite, REACH, RLIMS-P, SIGNOR, Sparser; PMID 15507430, 16822724, 17189255, 19535303, 19808981, 22230547, 22355272, 22923485, 24492479, 25224041, 25714019, 26553138, 26578593, 27568553, 27939942, 28107384, 28985363, 29088817, 31164689, 32832608, 32936912]; Ser2612 [KEA, PhosphoSite; PMID 12186630]; Thr2638 [KEA, PhosphoSite; PMID 12186630, 17570479]; Thr2647 [KEA, PhosphoSite, REACH, Sparser; PMID 12186630, 27939942, 31164689, 32832608]; Ser3205 [PhosphoSite, Sparser; PMID 32674014]
31. PRPF19: Ser149 [PhosphoSite, REACH, Sparser; PMID 26663487]
32. PTEN: Ser113 [PhosphoSite, REACH, Sparser; PMID 25701194, 25982797, 31546746]; Thr398 [PhosphoSite, REACH, Sparser; PMID 24656806, 25448482, 25616216, 30993208]
33. RAD17: Ser470 [HPRD, KEA; PMID 10608806, 11418864]; Ser480 [HPRD, KEA; PMID 10608806, 11418864]; Ser549 [HPRD, KEA; PMID 10608806, 11418864]; Ser559 [HPRD, KEA; PMID 10608806, 11418864]; Thr633 [PhosphoSite]; Ser635 [HPRD, KEA; PMID 10608806, 11418864, 0]; Ser645 [HPRD, KEA; PMID 10608806, 11418864, 0]; Ser646 [HPRD, KEA, NCI-PID, PhosphoSite, REACH, SIGNOR, Sparser, dbPTM, phosphoELM; PMID 10608806, 11418864, 17570479, 27364693, 11687627, 14500819]; Ser656 [HPRD, KEA, NCI-PID, PhosphoSite, SIGNOR, dbPTM, phosphoELM; PMID 10608806, 11418864, 17570479, 11687627, 14500819]
34. RAD18: Ser403 [HPRD, PhosphoSite, phosphoELM]
35. RAD50: Ser635 [HPRD, KEA, PhosphoSite, REACH, SIGNOR, Sparser, phosphoELM; PMID 15302935, 17081983, 17570479, 30385821]
36. RAD9A: Ser272 [HPRD, KEA, NCI-PID, PhosphoSite, REACH, RLIMS-P, SIGNOR, Sparser, phosphoELM; PMID 11278446, 12709442, 18669648, 17570479, 22453082, 26658951]
37. RANBP9: Ser181 [PhosphoSite, RLIMS-P, Sparser; PMID 29914204]; Ser550 [PhosphoSite]; Ser603 [PhosphoSite]
38. RASSF1: Ser131 [PhosphoSite]; Ser135 [PhosphoSite, REACH, RLIMS-P, SIGNOR, Sparser; PMID 19962312, 22389451, 22438769, 27322327, 33786612]
39. RBBP8: Ser664 [HPRD, KEA, NCI-PID, PhosphoSite, REACH, RLIMS-P, SIGNOR, Sparser, dbPTM, phosphoELM; PMID 10910365, 11689934, 17570479, 16249056, 22743550, 23675572]; Ser745 [HPRD, KEA, NCI-PID, PhosphoSite, REACH, SIGNOR, Sparser, dbPTM, phosphoELM; PMID 10910365, 11689934, 17570479, 16249056, 22743550, 23675572]; Ser750 [KEA; PMID 10910365, 11689934]
40. RFWD3: Ser46 [PhosphoSite, dbPTM; PMID 20173098]; Ser63 [PhosphoSite, dbPTM; PMID 20173098]
41. RIF1: Ser1851 [HPRD, PhosphoSite, phosphoELM]
42. RNF138: Ser124 [PhosphoSite, REACH, SIGNOR, Sparser; PMID 27195665]
43. RNF20: Ser172 [PhosphoSite, REACH, SIGNOR, Sparser; PMID 26184323, 33199825, 21362549]; Ser522 [HPRD, PhosphoSite, phosphoELM]; Ser545 [HPRD, PhosphoSite, phosphoELM]
44. RNF40: Ser114 [PhosphoSite, REACH, SIGNOR, Sparser; PMID 26184323, 33199825, 21362549]; Ser819 [PhosphoSite]; Ser853 [PhosphoSite]
45. RPA2: Thr21 [HPRD, KEA, PhosphoSite, REACH, SIGNOR, Sparser, phosphoELM; PMID 14872059, 9139719, 9295339, 29875999, 31225502]; Ser23 [HPRD, PhosphoSite, phosphoELM]; Ser29 [HPRD, PhosphoSite, phosphoELM]
46. RRM2B: Ser72 [PhosphoSite, REACH, RLIMS-P, SIGNOR, Sparser; PMID 19015526, 21415168, 25101980, 29237424]; Ser144 [PhosphoSite]
47. SARS1: Ser101 [PhosphoSite, REACH, Sparser; PMID 31766690, 33351793]; Ser241 [PhosphoSite, REACH; PMID 33351793]
48. SIAH1: Ser19 [PhosphoSite, REACH, SIGNOR, Sparser, dbPTM; PMID 18536714, 19250734, 27308327, 27689990]; Ser50 [PhosphoSite]
49. SIM2: Ser115 [PhosphoSite]
50. SLC2A1: Ser490 [PhosphoSite, REACH; PMID 30799198]
51. SLX4: Ser1138 [PhosphoSite]; Ser1271 [PhosphoSite]; Ser1631 [PhosphoSite]; Ser1716 [PhosphoSite]
52. SMAD1: Ser239 [PhosphoSite, REACH, SIGNOR, Sparser; PMID 22588298, 23277204]
53. SMARCA4: Ser721 [PhosphoSite]
54. SMARCC2: Ser969 [PhosphoSite]
55. SMC1A: Ser957 [HPRD, KEA, PhosphoSite, REACH, SIGNOR, Sparser, dbPTM, phosphoELM; PMID 15302935, 18077418, 18452278, 18669648, 20068231, 11877377, 16906133, 17570479, 9789013, 26673124, 29988990, 33627431, 17525332, 19690332]; Ser966 [HPRD, KEA, PhosphoSite, REACH, SIGNOR, dbPTM, phosphoELM; PMID 11877377, 18077418, 18452278, 18669648, 20068231, 9789013, 17570479, 11877376, 33627431, 14657349, 17525332]
56. SMC3: Ser1083 [HPRD, PhosphoSite, REACH, SIGNOR, Sparser, phosphoELM; PMID 18442975, 19906707, 22369641, 30487431]
57. SMURF2: Ser384 [PhosphoSite, SIGNOR, Sparser; PMID 33097595, 33453849]
58. SNAI1: Ser100 [REACH, RLIMS-P, SIGNOR, Sparser; PMID 23891091]
59. SP1: Ser56 [HPRD, PhosphoSite, REACH, RLIMS-P, phosphoELM; PMID 17609267]; Ser101 [PhosphoSite, REACH, RLIMS-P, SIGNOR, Sparser, dbPTM; PMID 17609267, 18171990, 18619531, 23046908, 23148884, 27156884, 29144413, 29294106]
60. SPOP: Ser119 [PhosphoSite, REACH, Sparser; PMID 33446628, 34133717]
61. SRPK1: Thr326 [PhosphoSite]; Ser408 [PhosphoSite]
62. STK11: Thr363 [HPRD, KEA, PhosphoSite, REACH, RLIMS-P, SIGNOR, Sparser, dbPTM, phosphoELM; PMID 11853558, 12234250, 17570479, 17010524, 20864035, 21191146, 25244018, 25329316, 25488815, 29284117, 33311531, 33868575, 12805220]; Thr367 [SIGNOR; PMID 12234250]
63. TAOK1: Thr643 [KEA, NCI-PID, PhosphoSite, SIGNOR; PMID 17396146, 10848581]; Thr785 [KEA, NCI-PID, PhosphoSite, SIGNOR; PMID 17396146, 10848581]; Ser990 [KEA, NCI-PID, PhosphoSite, SIGNOR; PMID 17396146, 10848581]
64. TAOK3: Ser324 [NCI-PID, dbPTM; PMID 10848581, 17396146, 17525332, 18669648, 18691976, 19369195, 19690332]; Ser359 [PhosphoSite]; Ser551 [PhosphoSite]
65. TDP1: Ser81 [HPRD, PhosphoSite, REACH, SIGNOR, Sparser; PMID 19851285, 24493735, 24947324, 26421495, 29718323]; Ser365 [PhosphoSite]; Ser563 [HPRD, PhosphoSite]
66. TERF1: Ser219 [HPRD, KEA, PhosphoSite, REACH, RLIMS-P, SIGNOR, Sparser, dbPTM, phosphoELM; PMID 11375976, 17570479, 17717821, 22266654]; Ser367 [PhosphoSite, REACH, RLIMS-P, Sparser; PMID 22266654, 23732473]
67. THOC5: Ser307 [PhosphoSite]; Ser312 [PhosphoSite]; Ser314 [PhosphoSite]
68. TOP2B: Ser1134 [PhosphoSite]; Ser1135 [SIGNOR; PMID 32015321]
69. TOPBP1: Ser492 [HPRD, PhosphoSite, phosphoELM; PMID 11756551, 18077418]; Ser554 [HPRD, PhosphoSite; PMID 11756551]; Ser853 [HPRD, PhosphoSite; PMID 11756551]; Thr1062 [HPRD, PhosphoSite, phosphoELM; PMID 11756551]; Ser1138 [HPRD, PhosphoSite, phosphoELM; PMID 11756551]
70. TP53: Ser9 [HPRD, KEA, PhosphoSite, SIGNOR, Sparser, phosphoELM; PMID 11875057, 9765199, 17570479, 15177039, 15177184]; Ser15 [BEL-Large-Corpus, HPRD, KEA, NCI-PID, PhosphoSite, REACH, RLIMS-P, Reactome, SIGNOR, Sparser, phosphoELM; PMID 10446957, 10673501, 10864201, 11551930, 11709713, 11875057, 12091386, 15159397, 16906133, 17570479, 9765199, 9843217, 10196661, 10436023, 10467728, 10485486, 10500142, 10528155, 10656992, 10714958, 10771484, 11173129, 11240259, 11591448, 11672523, 11927276, 12767922, 12927814, 12957542, 14643431, 14729946, 14752509, 14757188, 15177039, 15177184, 15178448, 15212693, 15254178, 15279774, 15279786, 15279808, 15361830, 15585169, 15700044, 15725625, 15865937, 16319535, 16390936, 16893723, 16914171, 16997395, 17118344, 17174997, 17241873, 17257427, 17292432, 17512070, 17575952, 17967874, 18332866, 18353733, 18511169, 18560558, 18672098, 18674635, 18681908, 18697815, 18794113, 18802408, 19056039, 19062161, 19071090, 19375142, 19409520, 19482562, 19535302, 19536869, 19625493, 19649319, 19656744, 19657808, 19705844, 19717643, 19744477, 19788889, 19923893, 19929178, 20081365, 20111719, 20145032, 20159032, 20183804, 20206688, 20226664, 20529673, 20663147, 20730097, 20860841, 20934435, 20976220, 21130744, 21187893, 21188172, 21222199, 21315088, 21329876, 21404020, 21415014, 21440540, 21460853, 21480565, 21593792, 21614094, 21701263, 21720806, 21748595, 21859827, 21945951, 21994612, 22022355, 22028490, 22084686, 22123233, 22179422, 22198295, 22201816, 22213803, 22227014, 22375140, 22420423, 22444248, 22559321, 22577550, 22615843, 22627294, 22649771, 22726545, 22743550, 22778557, 22891162, 23017582, 23091651, 23168260, 23296650, 23358251, 23418564, 23532176, 23533526, 23549171, 23577291, 23705030, 23708100, 23824039, 23892398, 23906020, 24057508, 24078903, 24086335, 24212651, 24349352, 24358288, 24358900, 24376853, 24380814, 24394915, 24395704, 24503238, 24505404, 24559687, 24561200, 24704793, 24792911, 24877058, 24886358, 25009785, 25119968, 25201202, 25247188, 25433195, 25512053, 25691451, 25788262, 25823026, 25867001, 25954303, 26042776, 26056062, 26093282, 26113041, 26244501, 26261212, 26438152, 26633535, 26733491, 26823956, 26824362, 26928046, 26928575, 26965143, 26984736, 26998525, 27030982, 27063514, 27108928, 27177180, 27258263, 27389279, 27462439, 27511909, 27602502, 27917193, 27940348, 27975169, 27983949, 28011258, 28051100, 28102346, 28126523, 28140789, 28143445, 28145533, 28182994, 28208785, 28259974, 28340339, 28468838, 28667294, 28800073, 28842590, 28937603, 29048667, 29147215, 29170437, 29238697, 29290977, 29301278, 29344296, 29483219, 29558908, 29683489, 29774100, 29872395, 29890668, 29904102, 29963241, 30142917, 30473536, 30538965, 30813936, 31296660, 31511540, 31519161, 31618955, 31635420, 31665364, 31699974, 31754340, 32005289, 32061892, 32127026, 32157166, 32257107, 32560563, 32566256, 32660118, 32722796, 33083021, 33255251, 33322746, 33627125, 33663596, 33716206, 33737606, 33855023, 33924934, 34072593, 9561848, 9733514, 9733515, 9885574]; Ser20 [HPRD, KEA, PhosphoSite, REACH, RLIMS-P, SIGNOR, Sparser, phosphoELM; PMID 10673501, 11551930, 11709713, 11875057, 10801407, 12111733, 12242661, 12548019, 15254178, 15489221, 17570479, 10528155, 10570149, 12767922, 15279786, 17118344, 17174997, 17967874, 19544417, 20183804, 20206688, 20663147, 23824039, 24503238, 24792911, 24877058, 24886358, 25247188, 25823026, 25865756, 26928575, 27258263, 27462439, 28208785, 29963241, 32532965, 32660118, 33716206]; Ser33 [HPRD, KEA, PhosphoSite, phosphoELM; PMID 11483158, 11709713, 12064478, 16552184, 9372954]; Ser37 [HPRD, KEA, PhosphoSite, REACH, Sparser, phosphoELM; PMID 10673501, 11709713, 11483158, 21945951, 22084686, 22198295, 22797063, 23380594, 24376853, 24395704, 24886358, 25201202, 31296660, 31825845, 32722796, 9561848]; Ser46 [HPRD, KEA, PhosphoSite, REACH, RLIMS-P, SIGNOR, Sparser, phosphoELM; PMID 11780126, 11875057, 16729035, 17570479, 15177184, 18560558, 20123963, 21258400, 22435726, 22797063, 23380594, 23418564, 24078877, 24810057, 28477117, 29334356]
71. TP53BP1: Ser6 [HPRD, KEA, SIGNOR, phosphoELM; PMID 12697768, 17570479]; Ser25 [HPRD, KEA, PhosphoSite, REACH, SIGNOR, Sparser, phosphoELM; PMID 12447390, 12697768, 17570479, 17690115, 19876065, 21680038, 24320053, 26247731, 30507362]; Ser29 [HPRD, KEA, PhosphoSite, RLIMS-P, SIGNOR, phosphoELM; PMID 12697768, 17570479, 16945145]; Ser30 [HPRD, PhosphoSite, phosphoELM]; Ser34 [HPRD, PhosphoSite, phosphoELM]; Thr302 [SIGNOR; PMID 22621922]; Ser784 [HPRD, KEA, SIGNOR, phosphoELM; PMID 12697768, 18077418]; Ser789 [HPRD, PhosphoSite, phosphoELM]; Ser831 [KEA, SIGNOR; PMID 17570479, 22621922]; Ser1219 [PhosphoSite, SIGNOR, Sparser; PMID 19650866, 22621922]; Ser1224 [HPRD, PhosphoSite, phosphoELM]; Ser1778 [PhosphoSite, REACH; PMID 33013205]; Ser1783 [PhosphoSite]
72. TP63: Ser477 [SIGNOR; PMID 18769144]; Ser479 [PhosphoSite]; Thr491 [SIGNOR; PMID 18769144]; Ser560 [SIGNOR; PMID 18769144]
73. TRIM24: Ser768 [PhosphoSite, REACH, Sparser; PMID 32532965, 33670160, 33670221]
74. TRIM28: Ser824 [HPRD, PhosphoSite, REACH, RLIMS-P, Sparser, dbPTM, phosphoELM; PMID 19071136, 19584288, 20424263, 20858735, 21868291, 22205726, 22496453, 22649771, 23034801, 23096706, 23352131, 23370278, 23554604, 23633913, 23935532, 24461736, 24657165, 24754998, 24794298, 25128619, 25173936, 25404613, 25533843, 25846574, 25905708, 25956864, 26158765, 26293668, 26671524, 27432546, 27602502, 27820601, 28249048, 28439615, 28624372, 28739276, 28847822, 28847828, 28851455, 29540829, 30917875, 32061892, 32156811, 33322746, 34440406, 35031618, 16862143, 17178852, 17525332, 17942393]
75. TTC5: Ser203 [NCI-PID, REACH, Reactome, SIGNOR, Sparser; PMID 15448695, 15865933, 23559008, 29857553]
76. UBQLN4: Ser318 [PhosphoSite, SIGNOR; PMID 30612738]
77. UBR5: Ser174 [PhosphoSite]; Ser191 [PhosphoSite]; Ser1532 [PhosphoSite]; Ser1679 [PhosphoSite]; Ser2586 [PhosphoSite]
78. UCHL3: Ser75 [PhosphoSite, SIGNOR; PMID 27941124]
79. UFL1: Ser462 [PhosphoSite, REACH, SIGNOR, Sparser; PMID 30886146, 31703843, 32071713]
80. UIMC1: Ser205 [PhosphoSite]
81. USP10: Thr42 [PhosphoSite, REACH, SIGNOR, Sparser, dbPTM; PMID 20096447, 21480003, 32140262, 35627217]; Thr46 [PhosphoSite]; Ser337 [PhosphoSite, REACH, SIGNOR, Sparser, dbPTM; PMID 20096447, 21480003, 32140262, 35627217]; Ser341 [PhosphoSite]
82. USP15: Ser678 [PhosphoSite, REACH, Sparser; PMID 30874560]
83. USP28: Ser67 [HPRD, PhosphoSite, SIGNOR, phosphoELM; PMID 31938050]; Ser495 [PhosphoSite, SIGNOR; PMID 31938050]; Ser714 [HPRD, PhosphoSite, REACH, SIGNOR, phosphoELM; PMID 31938050]; Ser720 [PhosphoSite]
84. USP34: Ser718 [PhosphoSite]; Ser1751 [PhosphoSite]
85. VCP: Ser326 [PhosphoSite, Sparser; PMID 28451587]
86. WRAP53: Ser64 [PhosphoSite, REACH, SIGNOR, Sparser; PMID 35097237, 27715493]
87. WRN: Ser1141 [BEL-Large-Corpus, HPRD, KEA, PhosphoSite, SIGNOR, Sparser, phosphoELM; PMID 10839545, 11252893, 17570479, 10608806, 15212693, 30400178]; Ser1292 [HPRD, KEA, SIGNOR, Sparser, phosphoELM; PMID 10608806, 17570479, 30400178]
88. WWC1: Thr1006 [PhosphoSite, REACH, Sparser]
89. XPA: Ser173 [HPRD, KEA, PhosphoSite, SIGNOR; PMID 16540648]; Ser196 [HPRD, KEA, PhosphoSite, SIGNOR, phosphoELM; PMID 16540648]
90. XRCC6: Ser27 [PhosphoSite, SIGNOR; PMID 26337656]; Ser33 [PhosphoSite, SIGNOR; PMID 26337656]
91. YAP1: Tyr391 [PhosphoSite]
92. ZBTB2: Ser115 [PhosphoSite]
93. ZEB1: Ser585 [PhosphoSite, REACH, RLIMS-P, SIGNOR, Sparser; PMID 25086746, 31275381, 33808323]
94. ZFHX3: Ser1180 [REACH, SIGNOR, Sparser; PMID 21729327]
95. ZNF148: Ser202 [PhosphoSite, REACH, RLIMS-P, SIGNOR, Sparser; PMID 17560543, 30142986]
96. ZNF420: Ser68 [PhosphoSite, Reactome, SIGNOR; PMID 19377469]